Pathway figure: Reactions and enzymes of proline metabolism in higher organisms
Paper: The Proline Cycle As a Potential Cancer Therapy Target. John J. Tanner, et al. Biochemistry. 2018 Jun 26;57(25):3433-3444. PMC6026536, Figure 1
Possible Homo sapiens genes, matched automatically to the figure's text: PRODH, PYCR2, OAT

Caption: Reactions and enzymes of proline metabolism in higher organisms. (A) Summary of proline catabolism and biosynthesis. The gray oval represents the mitochondrion. (B) The reactions of proline biosynthesis from glutamate. (C) The reactions of proline catabolism. Abbreviations that are not listed in the text: ORN, ornithine; OAT, ornithine δ-aminotransferase; CAC, citric acid cycle; αKG, α-ketoglutarate; GDH, glutamate dehydrogenase; PPP, pentose phosphate pathway. P5CS is a bifunctional enzyme with G5K and γ-GPR fused together. Adapted with permission from ref . Copyright 2017 Mary Ann Liebert, Inc.
